alpha 1,2-mannosyltransferase
KEGG ortholog K10967
Symbol: KTR1_3
EC: 2.4.1.-

Reactions catalysed
- GDP-D-mannose + G13027 <=> GDP + G10737 (R09300)
- GDP-D-mannose + G10737 <=> GDP + G10842 (R09301)

Pathways
- Other types of O-glycan biosynthesis (map00514)

Functional classification
- KEGG Orthology (KO) > Brite Hierarchies > Protein families: metabolism > Glycosyltransferases
- Glycosyltransferases > Glycan extension > Yeast mannan chain
- Glycosyltransferase reactions [br08203.html] > Mannosyltransferase reactions

Genes in model organisms
- Saccharomyces cerevisiae (budding yeast): KTR3, KRE2, KTR1
- Schizosaccharomyces pombe (fission yeast): omh2, omh1, omh6

Cross-references
- GO: 0000030
- CAZy: GT15

References
- Buurman ET et al. Molecular analysis of CaMnt1p, a mannosyl transferase important for adhesion and virulence of Candida albicans. Proc Natl Acad Sci U S A 95:7670-5 (1998) PMID:9636208
